# Cadherin-24 (gene CDH24, UniProt Q86UP0, HMDBP07515, locus 14q11.2)

Organism: Homo sapiens
Location: Cell membrane; Single-pass type I membrane protein (Potential)
General function: Involved in calcium ion binding
Specific function: Cadherins are calcium dependent cell adhesion proteins. They preferentially interact with themselves in a homophilic manner in connecting cells; cadherins may thus contribute to the sorting of heterogeneous cell types. Cadherin-24 mediate strong cell-cell adhesion
Domains: Cadherin (PF00028), Cadherin_C (PF01049)

## Associated metabolites
Calcium

## Gene Ontology
Component: cell part; membrane; plasma membrane
Function: ion binding; cation binding; metal ion binding; binding; calcium ion binding
Process: cellular process; cell adhesion; cell-cell adhesion; homophilic cell adhesion

## References
PMID 17974005, PMID 12975309, PMID 12734196